A compound

[Properties]
- Formula: C16H21NO2
- Exact mass: 259.1572
- Mol weight: 259.3434

The compound described above: R (+)-Propanolol
KEGG compound C11193
Also called: R-(+)-Propranolol; Dexpropranolol

[Cross-references]
- CAS: 5051-22-9
- PubChem: 13374
- ChEBI: 8736
- NIKKAJI: J8.801C
